Ergonovine
Homo sapiens, Comparative Toxicogenomics Database, MeSH D004874

Effects on cell and tissue processes:
- Ergonovine results in increased vasoconstriction, in Heart, Blood Vessels (PMID 11867031)
